# NFIC (nuclear factor I C)

Organism: Homo sapiens
Source: CollecTRI
Content: signed transcription factor to target gene interactions collected from curated and text-mined resources

Activated targets (19):
- IRS2 (insulin receptor substrate 2): GEREDB, TRRUST; PMID 19755487
- HMGB1 (high mobility group box 1): TRRUST; PMID 11245470
- STAT5A (signal transducer and activator of transcription 5A): GEREDB; PMID 11564870
- CCL2 (C-C motif chemokine ligand 2): CytReg, GEREDB, TRRUST; PMID 11164890, 16206198
- C4BPB (complement component 4 binding protein beta): ExTRI, TRRUST; PMID 8598458
- SLC34A2 (solute carrier family 34 member 2): TRRUST; PMID 15458926
- ACOT7 (acyl-CoA thioesterase 7): TRRUST; PMID 16565071
- HNF1A (HNF1 homeobox A): GEREDB; PMID 9174162
- PROC (protein C, inactivator of coagulation factors Va and VIIIa): DoRothEA-A, ExTRI, GEREDB; PMID 15933209, 8945631, 9174162
- NR3C1 (nuclear receptor subfamily 3 group C member 1): GEREDB; PMID 10066764, 11564870
- CLU (clusterin): ExTRI, NTNU curated; PMID 11991954
- CYP17A1 (cytochrome P450 family 17 subfamily A member 1): DoRothEA-A, ExTRI, TRRUST; PMID 11463853, 14684846
- TFAP2A (transcription factor AP-2 alpha): DoRothEA-A; PMID 8692702
- CNTN2 (contactin 2): GEREDB; PMID 19658195
- GFAP (glial fibrillary acidic protein): ExTRI, TFactS, TRRUST; PMID 16565071, 16606365, 19540848, 23839947
- SMUG1 (single-strand-selective monofunctional uracil-DNA glycosylase 1): ExTRI, TRRUST; PMID 14642566
- NFIA (nuclear factor I A): GEREDB; PMID 9407049
- CEL (carboxyl ester lipase): ExTRI, NTNU curated; PMID 11877413
- FOXM1 (forkhead box M1): GEREDB; PMID 9174162

Repressed targets (7):
- CCND1 (cyclin D1): ExTRI, NTNU curated; PMID 16980581
- CDKN1A (cyclin dependent kinase inhibitor 1A): ExTRI, NTNU curated; PMID 17130157
- CYP1A1 (cytochrome P450 family 1 subfamily A member 1): ExTRI, TRRUST; PMID 10490621, 11093759, 11239493
- CYP3A7 (cytochrome P450 family 3 subfamily A member 7): ExTRI, NTNU curated; PMID 19706729
- ITGA5 (integrin subunit alpha 5): TRRUST; PMID 18775869
- MATN1 (matrilin 1): TRRUST; PMID 7730325
- PCK2 (phosphoenolpyruvate carboxykinase 2, mitochondrial): GEREDB; PMID 9593667

Targets with no sign in the literature, counted as activated by default (56):
- ADCYAP1 (adenylate cyclase activating polypeptide 1): ExTRI; PMID 16606365
- ADRA1D (adrenoceptor alpha 1D): ExTRI; PMID 1524678, 2072909
- AFP (alpha fetoprotein): ExTRI; PMID 15716018
- AHR (aryl hydrocarbon receptor): ExTRI; PMID 23208493
- ALAS1 (5'-aminolevulinate synthase 1): TRRUST; PMID 15123725
- AR (androgen receptor): ExTRI; PMID 10478840
- CNTF (ciliary neurotrophic factor): ExTRI; PMID 16606365
- COL18A1 (collagen type XVIII alpha 1 chain): TRRUST; PMID 11093745
- COL1A1 (collagen type I alpha 1 chain): TRRUST; PMID 10082137, 7504695
- COL1A2 (collagen type I alpha 2 chain): ExTRI; PMID 7768510
- COL2A1 (collagen type II alpha 1 chain): GEREDB; PMID 17904922
- CREBBP (CREB binding lysine acetyltransferase): ExTRI; PMID 10066764
- CSF1 (colony stimulating factor 1): ExTRI; PMID 11509180
- CSH1 (chorionic somatomammotropin hormone 1): DoRothEA-A, HTRI, TRRUST; PMID 10715552
- CYP2A13 (cytochrome P450 family 2 subfamily A member 13): ExTRI; PMID 17148654
- CYP2A6 (cytochrome P450 family 2 subfamily A member 6): ExTRI; PMID 15123731, 17148654
- DSPP (dentin sialophosphoprotein): ExTRI; PMID 22228435, 22447851
- FABP7 (fatty acid binding protein 7): ExTRI, TRRUST; PMID 10896661, 19540848, 21771320, 23839947
- FOS (Fos proto-oncogene, AP-1 transcription factor subunit): ExTRI, NTNU curated; PMID 18374651
- GABRA6 (gamma-aminobutyric acid type A receptor subunit alpha6): ExTRI; PMID 15466411, 18421093, 21270437
- GADD45A (growth arrest and DNA damage inducible alpha): ExTRI; PMID 17700520
- GAL (galanin and GMAP prepropeptide): ExTRI; PMID 10066764
- GTF3C1 (general transcription factor IIIC subunit 1): TRRUST; PMID 11118217
- GTF3C2 (general transcription factor IIIC subunit 2): TRRUST; PMID 11118217
- GUCY1B1 (guanylate cyclase 1 soluble subunit beta 1): TRRUST; PMID 14504408
- HBA2 (hemoglobin subunit alpha 2): ExTRI; PMID 7642653
- HGF (hepatocyte growth factor): TRRUST; PMID 10860846
- HSD11B2 (hydroxysteroid 11-beta dehydrogenase 2): TRRUST; PMID 17551100
- HSPA5 (heat shock protein family A (Hsp70) member 5): ExTRI; PMID 1656235
- HSPA9 (heat shock protein family A (Hsp70) member 9): ExTRI; PMID 11991954
- IGFBP5 (insulin like growth factor binding protein 5): ExTRI, GEREDB; PMID 18809517
- JUN (Jun proto-oncogene, AP-1 transcription factor subunit): TRRUST; PMID 10403485
- L1CAM (L1 cell adhesion molecule): ExTRI; PMID 20003413
- MT1A (metallothionein 1A): ExTRI, NTNU curated; PMID 11444530, 12426140, 22228435
- NFIC (nuclear factor I C): ExTRI; PMID 10066764, 10762365, 23407945
- NOS2 (nitric oxide synthase 2): ExTRI; PMID 20430007
- NUP214 (nucleoporin 214): ExTRI; PMID 23407945
- OMP (olfactory marker protein): ExTRI; PMID 10762365
- PCK1 (phosphoenolpyruvate carboxykinase 1): ExTRI; PMID 10085123, 9593667
- POLD2 (DNA polymerase delta 2, accessory subunit): TRRUST; PMID 10978529
- POLE2 (DNA polymerase epsilon 2, accessory subunit): TRRUST; PMID 11433027
- RGN (regucalcin): ExTRI; PMID 19214710
- SCT (secretin): ExTRI; PMID 15816857
- SFTPC (surfactant protein C): ExTRI; PMID 14645514
- SGCA (sarcoglycan alpha): ExTRI, GEREDB; PMID 15184085
- SLC2A4 (solute carrier family 2 member 4): DoRothEA-A; PMID 9571041
- SP1 (Sp1 transcription factor): ExTRI; PMID 18775869
- SRC (SRC proto-oncogene, non-receptor tyrosine kinase): ExTRI; PMID 10066764
- TAT (tyrosine aminotransferase): ExTRI; PMID 2575210
- TFPI2 (tissue factor pathway inhibitor 2): TRRUST; PMID 12757776
- TG (thyroglobulin): ExTRI; PMID 11046146
- TGFB1 (transforming growth factor beta 1): GEREDB; PMID 15047811, 8939900
- TNF (tumor necrosis factor): ExTRI, GEREDB; PMID 8939900
- TPO (thyroid peroxidase): GEREDB; PMID 10329730
- TTF1 (transcription termination factor 1): ExTRI; PMID 11046146
- VWF (von Willebrand factor): ExTRI, TRRUST; PMID 11895773, 20431063
